# 4-trimethylammoniobutanoyl-CoA:L-carnitine CoA-transferase
KEGG reaction R10644

Equation:
4-Trimethylammoniobutanoyl-CoA + L-Carnitine <=> 4-Trimethylammoniobutanoate + L-Carnitinyl-CoA

Compounds:
L-Carnitine (C00318, C7H15NO3)
4-Trimethylammoniobutanoate (C01181, C7H16NO2)
4-Trimethylammoniobutanoyl-CoA (C20749, C28H50N8O17P3S)
L-Carnitinyl-CoA (C20750, C28H50N8O18P3S)

Substrate-product pairs:
L-Carnitine / L-Carnitinyl-CoA (RC00014)
4-Trimethylammoniobutanoate / 4-Trimethylammoniobutanoyl-CoA (RC00014)

Enzymes:
L-carnitine CoA-transferase (EC 2.8.3.21)

Orthologs:
L-carnitine CoA-transferase (caiB, K08298): E. coli caiB
